Automatic matches of the figure's words to Homo sapiens gene names (unchecked): ORAI1, TRPC6, STIM2, STIM1, PF4

Caption: Hyperglycemia-induced Ca2+ dysregulation in platelets. Mitochondrial Ca2+ buffering is compromised under metabolic stress, contributing to sustained cytosolic Ca2+ elevation. Store-operated Ca2+ entry via STIM1-ORAI-1, along with TRPC6 and reverse-mode NCX1, further augments Ca2+ influx. Simultaneously, impaired SERCA-mediated reuptake and reduced PMCA-dependent efflux limit Ca2+ clearance. Hyperglycemia enhances platelet receptor signaling, activating PLC pathways and increasing IP3-mediated Ca2+ release from the DTS. The resulting Ca2+ overload drives granule secretion, thromboxane production, platelet hyperreactivity, and aggregation in hyperglycemic conditions
Paper: Platelet mitochondria dysfunction in diabetes mellitus: mechanisms and therapeutic implications. Srikanth Yadava, et al. Front Pharmacol. 2026 Mar 27;17(NA). PMC13066221, F2
Pathway figure: Hyperglycemia-induced Ca2+ dysregulation in platelets
